Curated chemical-gene interactions, Comparative Toxicogenomics Database
Organism: Danio rerio

The compound results in increased expression of mRNA:
- casp3a, cxcl8a, ifng1, jak1, jak2b, stat3, tnfa (PMID 36462742)

The compound results in increased activity of protein:
- ache, cat (PMID 36462742)

The compound results in increased expression of protein:
- stat3, tp53 (PMID 36462742)

The compound results in decreased expression of mRNA:
- bcl2a (PMID 36462742)

Effects on cell and tissue processes:
- the compound results in increased apoptotic process, in Embryo, Nonmammalian (PMID 36462742)
- the compound affects embryo development, in Embryo, Nonmammalian, Body Regions (PMID 36462742)
- [the compound affects embryo development] which affects regulation of heart rate, in Embryo, Nonmammalian, Heart (PMID 36462742)
- [the compound affects embryo development] which affects skeletal system development, in Embryo, Nonmammalian, Spine (PMID 36462742)
- [the compound affects embryo development] which affects vitellogenesis, in Embryo, Nonmammalian, Yolk Sac (PMID 36462742)
- the compound affects larval locomotory behavior, in Embryo, Nonmammalian (PMID 36462742)
- [the compound affects larval locomotory behavior] which affects swimming behavior, in Embryo, Nonmammalian (PMID 36462742)
- the compound affects lipid oxidation, in Embryo, Nonmammalian (PMID 36462742)
- [the compound affects lipid oxidation] which results in increased abundance of Malondialdehyde, in Embryo, Nonmammalian (PMID 36462742)
- the compound affects macrophage homeostasis, in Embryo, Nonmammalian, Head (PMID 36462742)
- the compound results in decreased neutrophil migration, in Embryo, Nonmammalian, Tail (PMID 36462742)
- the compound affects reactive oxygen species metabolic process, in Embryo, Nonmammalian, Head (PMID 36462742)
- the compound affects reactive oxygen species metabolic process, in Embryo, Nonmammalian, Heart (PMID 36462742)
- [the compound affects reactive oxygen species metabolic process] which results in increased abundance of Reactive Oxygen Species, in Embryo, Nonmammalian, Head (PMID 36462742)
- [the compound affects reactive oxygen species metabolic process] which results in increased abundance of Reactive Oxygen Species, in Embryo, Nonmammalian, Heart (PMID 36462742)
- the compound affects superoxide dismutase activity, in Embryo, Nonmammalian (PMID 36462742)
- the compound affects thymus development, in Embryo, Nonmammalian, Thymus Gland (PMID 36462742)

Compound: haloxyfop-p-methyl (MeSH C000727032)
